FPR2 (SGD:S000002927)
Organism: Saccharomyces cerevisiae S288C
Type: Gene Ontology causal activity model

Annotated activities:
- FPR2 has FK506 binding [PMID 1380159]
- FPR2 has no recorded biological process [GO_REF:0000015]
- FPR2 has peptidyl-prolyl cis-trans isomerase activity [PMID 1380159]
Other statements:
- FPR2 (located in cytoplasm) [PMID 22842922]
- FPR2 (located in fungal-type vacuole) [PMID 26928762]
- FPR2 (located in membrane) [PMID 1380159]
- FPR2 (located in nucleus) [PMID 22842922]